MNXR165956: flavanone 3-dioxygenase

Reaction: 2-oxoglutarate (MNXM1368744) + O2 (MNXM735438) + a (2S)-flavan-4-one (MNXM742344) = CO2 (MNXM13) + succinate (MNXM25) + a (2R,3R)-dihydroflavonol (MNXM742168)
Mass and charge balanced.
Compounds:
- 2-oxoglutarate (MNXM1368744; chebi:16810), C5H4O5, charge -2, SMILES O=C([O-])CCC(=O)C(=O)[O-]
- O2 (MNXM735438; chebi:15379), O2, charge 0, SMILES O=O
- a (2S)-flavan-4-one (MNXM742344; chebi:140377), C15H3O2*9, charge 0, SMILES [*]C1=C([*])C([*])=C([C@@H]2CC(=O)C3=C(O2)C([*])=C([*])C([*])=C3[*])C([*])=C1[*]
- CO2 (MNXM13; chebi:16526), CO2, charge 0, SMILES O=C=O
- succinate (MNXM25; chebi:30031), C4H4O4, charge -2, SMILES O=C([O-])CCC(=O)[O-]
- a (2R,3R)-dihydroflavonol (MNXM742168; chebi:138188), C15H3O3*9, charge 0, SMILES [*]C1=C([*])C([*])=C([C@H]2OC3=C([*])C([*])=C([*])C([*])=C3C(=O)[C@@H]2O)C([*])=C1[*]
EC numbers: 1.14.11.9 (flavanone 3-dioxygenase)

The same reaction in each source database:
- Rhea 18621: a (2S)-flavan-4-one + 2-oxoglutarate + O2 = a (2R,3R)-dihydroflavonol + succinate + CO2
- ModelSEED rxn41298: O2 + 2-Oxoglutarate + 2S-Flavanones = CO2 + Succinate + 2R-3R-Dihydroflavonols
